Riboflavin biosynthesis in Methanococcus voltae (strain ATCC BAA-1334 / A3)

Class: Cofactor biosynthesis

Member: 2-amino-5-formylamino-6-ribosylaminopyrimidin-4(3H)-one 5'-monophosphate deformylase, gene arfB (Mvol_1322), UniProt D7DV18, EC 3.5.1.102
  2-amino-5-formylamino-6-(5-phospho-D-ribosylamino)pyrimidin-4(3H)-one + H2O = 2,5-diamino-6-(1-D-ribosylamino)pyrimidin-4(3H)-one 5'-phosphate + formate + H(+) [RHEA:27282]
  Cofactors: Fe(2+), Zn(2+)
  Evidence for the pathway: by sequence model
